STK3 (serine/threonine kinase 3)
Signalling relations curated in SPIKE. Organism: Homo sapiens.

- Upstream: RAF1 inhibits (-) STK3 by physical interaction [O'Neill 2004, PMID 15618521]
- Upstream: RASSF1 activates (+) STK3 by physical interaction. Data from dephosphorylation assays and reduced activation of MST1/2 seen after RASSF1A depletion suggest that dephosphorylation of MST1/2 on Thr-183 and Thr-180 by PP2A is prevented by RASSF1A, [Matallanas 2007, PMID 17889669] [Guo 2011, PMID 21199877] [Hamilton 2009, PMID 19962312]
- Downstream: STK3 activates (+) Apoptosis [Lee 2001, PMID 11278283] [O'Neill 2004, PMID 15618521]
- Downstream: STK3 activates (+) LATS2 by phosphorylation [Chan 2005, PMID 15688006]
- Downstream: STK3 activates (+) LATS1 by phosphorylation [Chan 2005, PMID 15688006]
- Interacts with: SAV1 (Y2H) [PMID 16930133, 17145710]; MAP1LC3B [PMID 20562859]; RASSF1 (Y2H) [PMID 14729613, 21199877]; MAP1LC3A [PMID 20562859]; RASSF5 (Y2H) [PMID 17145710]